3-cyanoalanine
Mus musculus, Comparative Toxicogenomics Database, MeSH C004631

Interactions in context:
- 3-cyanoalanine inhibits the reaction [[N,N,N',N'-tetrakis(2-pyridylmethyl)ethylenediamine co-treated with Cyclophosphamide] results in increased expression of CACNA1H protein] (PMID 29129814)
- 3-cyanoalanine inhibits the reaction [[N,N,N',N'-tetrakis(2-pyridylmethyl)ethylenediamine co-treated with Cyclophosphamide] results in increased expression of EGR1 protein] (PMID 29129814)
- 3-cyanoalanine inhibits the reaction [[N,N,N',N'-tetrakis(2-pyridylmethyl)ethylenediamine co-treated with Cyclophosphamide] results in increased expression of USP5 protein] (PMID 29129814)

Effects on cell and tissue processes:
- 3-cyanoalanine inhibits the reaction [CACNA1H protein affects the reaction [Zinc deficiency promotes the reaction [Cyclophosphamide results in increased behavioral response to chemical pain]]], in Urinary Bladder (PMID 29129814)
- 3-cyanoalanine inhibits the reaction [CACNA1H protein affects the reaction [Zinc deficiency promotes the reaction [Cyclophosphamide results in increased sensory perception of pain]]], in Urinary Bladder (PMID 29129814)
